Possible Homo sapiens genes, matched automatically to the figure's text: TGFBR1, SMAD4, SMAD3, SMAD2, SMAD7

Caption: Classical canonical TGF-β signaling pathway showing the dual effects of this signaling on the cell growth. Normally this pathway induces cell growth suppressive effects, however, during the process of tumorigenesis due to several factors TGF-β signaling pathway induces proliferation, invasiveness, angiogenesis, metastasis and immune suppression. In this figure, based on the findings from our group, radiation can potently induce TGF-β and this TGF-β can be activated to exert negative growth effects by inducing the expression of cdk inhibitors such as p21 and p16. It is also shown here that the inhibitory Smad7 can be induced by Smad4 that can in turn inhibit the TGF-β signaling.
Paper: Role of Radiation-induced TGF-beta Signaling in Cancer Therapy. Horatiu C. Dancea, et al. Mol Cell Pharmacol. ;1(1):44-56. PMC2844640, F1
Pathway figure: Role of Radiation-induced TGF-beta Signaling in Cancer Therapy
